JWS Online model praestgaard1


A kinetic model for the burst phase of processive cellulases.

  • Eigil Praestgaard
  • Jens Elmerdahl
  • Leigh Murphy
  • Søren Nymand
  • KC McFarland
  • Kim Borch
  • Peter Westh
FEBS J. 2011; 278 (9): 1547-1560
Abstract
Cellobiohydrolases (exocellulases) hydrolyze cellulose processively, i.e. by sequential cleaving of soluble sugars from one end of a cellulose strand. Their activity generally shows an initial burst, followed by a pronounced slowdown, even when substrate is abundant and product accumulation is negligible. Here, we propose an explicit kinetic model for this behavior, which uses classical burst phase theory as the starting point. The model is tested against calorimetric measurements of the activity of the cellobiohydrolase Cel7A from Trichoderma reesei on amorphous cellulose. A simple version of the model, which can be solved analytically, shows that the burst and slowdown can be explained by the relative rates of the sequential reactions in the hydrolysis process and the occurrence of obstacles for the processive movement along the cellulose strand. More specifically, the maximum enzyme activity reflects a balance between a rapid processive movement, on the one hand, and a slow release of enzyme which is stalled by obstacles, on the other. This model only partially accounts for the experimental data, and we therefore also test a modified version that takes into account random enzyme inactivation. This approach generally accounts well for the initial time course (approximately 1 h) of the hydrolysis. We suggest that the models will be useful in attempts to rationalize the initial kinetics of processive cellulases, and demonstrate their application to some open questions, including the effect of repeated enzyme dosages and the 'double exponential decay' in the rate of cellulolysis.

Compartments (id, dimensions, size)
default_compartment 3.0 1.0
Species (id, initial quantity, compartment)
e 0.05
ep2 0.0
es 0.0
p1 0.0
p2 0.0
s 20.0

Reactions (id, equation, then rate law)
v_1 e + s = es

k1f*s*e
v_2 es = e + s

k1r*es
v_3 es = ep2 + p1

k2*es
v_4 ep2 = e + p2

k3*ep2

Global parameters

Id Value
k1f 0.002
k1r 0.002
k2 0.3
k3 0.002

Local parameters

Id Value Reaction

Assignment rules

Rate rules

Algebraic rules

Trigger Assignments